A mathematical model

499. R499: S1YPeHAmBm <=> S1YPeHABmm
   rate = k1_499 * S1YPeHAmBm - k2_499 * S1YPeHABmm
   with k1_499 = 5250, k2_499 = 157
500. R500: S1YpPeHAmBm <=> S1YpPeHABmm
   rate = k1_500 * S1YpPeHAmBm - k2_500 * S1YpPeHABmm
   with k1_500 = 5250, k2_500 = 157
501. R501: iS1YpPeHAmBm <=> iS1YpPeHABmm
   rate = k1_501 * iS1YpPeHAmBm - k2_501 * iS1YpPeHABmm
   with k1_501 = 5250, k2_501 = 157
502. R502: S2YPeHAmBm <=> S2YPeHABmm
   rate = k1_502 * S2YPeHAmBm - k2_502 * S2YPeHABmm
   with k1_502 = 5250, k2_502 = 157
503. R503: S2YpPeHAmBm <=> S2YpPeHABmm
   rate = k1_503 * S2YpPeHAmBm - k2_503 * S2YpPeHABmm
   with k1_503 = 5250, k2_503 = 157
504. R504: iS2YpPeHAmBm <=> iS2YpPeHABmm
   rate = k1_504 * iS2YpPeHAmBm - k2_504 * iS2YpPeHABmm
   with k1_504 = 5250, k2_504 = 157
505. R505: S3YPeHAmBm <=> S3YPeHABmm
   rate = k1_505 * S3YPeHAmBm - k2_505 * S3YPeHABmm
   with k1_505 = 5250, k2_505 = 157
506. R506: S3YpPeHAmBm <=> S3YpPeHABmm
   rate = k1_506 * S3YpPeHAmBm - k2_506 * S3YpPeHABmm
   with k1_506 = 5250, k2_506 = 157
507. R507: iS3YpPeHAmBm <=> iS3YpPeHABmm
   rate = k1_507 * iS3YpPeHAmBm - k2_507 * iS3YpPeHABmm
   with k1_507 = 5250, k2_507 = 157
508. R508: S0YPpHAmBm <=> S0YPpHmABmm
   rate = k1_508 * S0YPpHAmBm - k2_508 * S0YPpHmABmm
   with k1_508 = 5250, k2_508 = 157
509. R509: S0YpPpHAmBm <=> S0YpPpHmABmm
   rate = k1_509 * S0YpPpHAmBm - k2_509 * S0YpPpHmABmm
   with k1_509 = 5250, k2_509 = 157
510. R510: iS0YpPpHAmBm <=> iS0YpPpHmABmm
   rate = k1_510 * iS0YpPpHAmBm - k2_510 * iS0YpPpHmABmm
   with k1_510 = 5250, k2_510 = 157
511. R511: S1YPpHAmBm <=> S1YPpHmABmm
   rate = k1_511 * S1YPpHAmBm - k2_511 * S1YPpHmABmm
   with k1_511 = 5250, k2_511 = 157
512. R512: S1YpPpHAmBm <=> S1YpPpHmABmm
   rate = k1_512 * S1YpPpHAmBm - k2_512 * S1YpPpHmABmm
   with k1_512 = 5250, k2_512 = 157
513. R513: iS1YpPpHAmBm <=> iS1YpPpHmABmm
   rate = k1_513 * iS1YpPpHAmBm - k2_513 * iS1YpPpHmABmm
   with k1_513 = 5250, k2_513 = 157
514. R514: S2YPpHAmBm <=> S2YPpHmABmm
   rate = k1_514 * S2YPpHAmBm - k2_514 * S2YPpHmABmm
   with k1_514 = 5250, k2_514 = 157
515. R515: S2YpPpHAmBm <=> S2YpPpHmABmm
   rate = k1_515 * S2YpPpHAmBm - k2_515 * S2YpPpHmABmm
   with k1_515 = 5250, k2_515 = 157
516. R516: iS2YpPpHAmBm <=> iS2YpPpHmABmm
   rate = k1_516 * iS2YpPpHAmBm - k2_516 * iS2YpPpHmABmm
   with k1_516 = 5250, k2_516 = 157
517. R517: S3YPpHAmBm <=> S3YPpHmABmm
   rate = k1_517 * S3YPpHAmBm - k2_517 * S3YPpHmABmm
   with k1_517 = 5250, k2_517 = 157
518. R518: S3YpPpHAmBm <=> S3YpPpHmABmm
   rate = k1_518 * S3YpPpHAmBm - k2_518 * S3YpPpHmABmm
   with k1_518 = 5250, k2_518 = 157
519. R519: iS3YpPpHAmBm <=> iS3YpPpHmABmm
   rate = k1_519 * iS3YpPpHAmBm - k2_519 * iS3YpPpHmABmm
   with k1_519 = 5250, k2_519 = 157
520. R520: S0YPHmAmBm <=> S0YPHmABmm
   rate = k1_520 * S0YPHmAmBm - k2_520 * S0YPHmABmm
   with k1_520 = 5250, k2_520 = 157
521. R521: S0YpPHmAmBm <=> S0YpPHmABmm
   rate = k1_521 * S0YpPHmAmBm - k2_521 * S0YpPHmABmm
   with k1_521 = 5250, k2_521 = 157
522. R522: iS0YpPHmAmBm <=> iS0YpPHmABmm
   rate = k1_522 * iS0YpPHmAmBm - k2_522 * iS0YpPHmABmm
   with k1_522 = 5250, k2_522 = 157
523. R523: S1YPHmAmBm <=> S1YPHmABmm
   rate = k1_523 * S1YPHmAmBm - k2_523 * S1YPHmABmm
   with k1_523 = 5250, k2_523 = 157
524. R524: S1YpPHmAmBm <=> S1YpPHmABmm
   rate = k1_524 * S1YpPHmAmBm - k2_524 * S1YpPHmABmm
   with k1_524 = 5250, k2_524 = 157
525. R525: iS1YpPHmAmBm <=> iS1YpPHmABmm
   rate = k1_525 * iS1YpPHmAmBm - k2_525 * iS1YpPHmABmm
   with k1_525 = 5250, k2_525 = 157
526. R526: S2YPHmAmBm <=> S2YPHmABmm
   rate = k1_526 * S2YPHmAmBm - k2_526 * S2YPHmABmm
   with k1_526 = 5250, k2_526 = 157
527. R527: S2YpPHmAmBm <=> S2YpPHmABmm
   rate = k1_527 * S2YpPHmAmBm - k2_527 * S2YpPHmABmm
   with k1_527 = 5250, k2_527 = 157
528. R528: iS2YpPHmAmBm <=> iS2YpPHmABmm
   rate = k1_528 * iS2YpPHmAmBm - k2_528 * iS2YpPHmABmm
   with k1_528 = 5250, k2_528 = 157
529. R529: S3YPHmAmBm <=> S3YPHmABmm
   rate = k1_529 * S3YPHmAmBm - k2_529 * S3YPHmABmm
   with k1_529 = 5250, k2_529 = 157
530. R530: S3YpPHmAmBm <=> S3YpPHmABmm
   rate = k1_530 * S3YpPHmAmBm - k2_530 * S3YpPHmABmm
   with k1_530 = 5250, k2_530 = 157
531. R531: iS3YpPHmAmBm <=> iS3YpPHmABmm
   rate = k1_531 * iS3YpPHmAmBm - k2_531 * iS3YpPHmABmm
   with k1_531 = 5250, k2_531 = 157
532. R532: S0YPeHmAmBm <=> S0YPeHmABmm
   rate = k1_532 * S0YPeHmAmBm - k2_532 * S0YPeHmABmm
   with k1_532 = 5250, k2_532 = 157
533. R533: S0YpPeHmAmBm <=> S0YpPeHmABmm
   rate = k1_533 * S0YpPeHmAmBm - k2_533 * S0YpPeHmABmm
   with k1_533 = 5250, k2_533 = 157
534. R534: iS0YpPeHmAmBm <=> iS0YpPeHmABmm
   rate = k1_534 * iS0YpPeHmAmBm - k2_534 * iS0YpPeHmABmm
   with k1_534 = 5250, k2_534 = 157
535. R535: S1YPeHmAmBm <=> S1YPeHmABmm
   rate = k1_535 * S1YPeHmAmBm - k2_535 * S1YPeHmABmm
   with k1_535 = 5250, k2_535 = 157
536. R536: S1YpPeHmAmBm <=> S1YpPeHmABmm
   rate = k1_536 * S1YpPeHmAmBm - k2_536 * S1YpPeHmABmm
   with k1_536 = 5250, k2_536 = 157
537. R537: iS1YpPeHmAmBm <=> iS1YpPeHmABmm
   rate = k1_537 * iS1YpPeHmAmBm - k2_537 * iS1YpPeHmABmm
   with k1_537 = 5250, k2_537 = 157
538. R538: S2YPeHmAmBm <=> S2YPeHmABmm
   rate = k1_538 * S2YPeHmAmBm - k2_538 * S2YPeHmABmm
   with k1_538 = 5250, k2_538 = 157
539. R539: S2YpPeHmAmBm <=> S2YpPeHmABmm
   rate = k1_539 * S2YpPeHmAmBm - k2_539 * S2YpPeHmABmm
   with k1_539 = 5250, k2_539 = 157
540. R540: iS2YpPeHmAmBm <=> iS2YpPeHmABmm
   rate = k1_540 * iS2YpPeHmAmBm - k2_540 * iS2YpPeHmABmm
   with k1_540 = 5250, k2_540 = 157
541. R541: S3YPeHmAmBm <=> S3YPeHmABmm
   rate = k1_541 * S3YPeHmAmBm - k2_541 * S3YPeHmABmm
   with k1_541 = 5250, k2_541 = 157
542. R542: S3YpPeHmAmBm <=> S3YpPeHmABmm
   rate = k1_542 * S3YpPeHmAmBm - k2_542 * S3YpPeHmABmm
   with k1_542 = 5250, k2_542 = 157
543. R543: iS3YpPeHmAmBm <=> iS3YpPeHmABmm
   rate = k1_543 * iS3YpPeHmAmBm - k2_543 * iS3YpPeHmABmm
   with k1_543 = 5250, k2_543 = 157
544. R544: S0YPpHABmm + PQ <=> S0YPpHAB + PQH
   rate = k1_544 * S0YPpHABmm * PQ - k2_544 * S0YPpHAB * PQH
   with k1_544 = 250, k2_544 = 250
545. R545: S0YpPpHABmm + PQ <=> PQH + S0YpPpHAB
   rate = k1_545 * S0YpPpHABmm * PQ - k2_545 * S0YpPpHAB * PQH
   with k1_545 = 250, k2_545 = 250
546. R546: iS0YpPpHABmm + PQ <=> PQH + iS0YpPpHAB
   rate = k1_546 * iS0YpPpHABmm * PQ - k2_546 * iS0YpPpHAB * PQH
   with k1_546 = 250, k2_546 = 250
547. R547: S1YPpHABmm + PQ <=> PQH + S1YPpHAB
   rate = k1_547 * S1YPpHABmm * PQ - k2_547 * S1YPpHAB * PQH
   with k1_547 = 250, k2_547 = 250
548. R548: S1YpPpHABmm + PQ <=> PQH + S1YpPpHAB
   rate = k1_548 * S1YpPpHABmm * PQ - k2_548 * S1YpPpHAB * PQH
   with k1_548 = 250, k2_548 = 250
549. R549: iS1YpPpHABmm + PQ <=> PQH + iS1YpPpHAB
   rate = k1_549 * iS1YpPpHABmm * PQ - k2_549 * iS1YpPpHAB * PQH
   with k1_549 = 250, k2_549 = 250
550. R550: S2YPpHABmm + PQ <=> PQH + S2YPpHAB
   rate = k1_550 * S2YPpHABmm * PQ - k2_550 * S2YPpHAB * PQH
   with k1_550 = 250, k2_550 = 250
551. R551: S2YpPpHABmm + PQ <=> PQH + S2YpPpHAB
   rate = k1_551 * S2YpPpHABmm * PQ - k2_551 * S2YpPpHAB * PQH
   with k1_551 = 250, k2_551 = 250
552. R552: iS2YpPpHABmm + PQ <=> PQH + iS2YpPpHAB
   rate = k1_552 * iS2YpPpHABmm * PQ - k2_552 * iS2YpPpHAB * PQH
   with k1_552 = 250, k2_552 = 250
553. R553: S3YPpHABmm + PQ <=> PQH + S3YPpHAB
   rate = k1_553 * S3YPpHABmm * PQ - k2_553 * S3YPpHAB * PQH
   with k1_553 = 250, k2_553 = 250
554. R554: S3YpPpHABmm + PQ <=> PQH + S3YpPpHAB
   rate = k1_554 * S3YpPpHABmm * PQ - k2_554 * S3YpPpHAB * PQH
   with k1_554 = 250, k2_554 = 250
555. R555: iS3YpPpHABmm + PQ <=> PQH + iS3YpPpHAB
   rate = k1_555 * iS3YpPpHABmm * PQ - k2_555 * iS3YpPpHAB * PQH
   with k1_555 = 250, k2_555 = 250
556. R556: S0YPHABmm + PQ <=> S0YPHAB + PQH
   rate = k1_556 * S0YPHABmm * PQ - k2_556 * S0YPHAB * PQH
   with k1_556 = 250, k2_556 = 250
557. R557: S0YpPHABmm + PQ <=> S0YpPHAB + PQH
   rate = k1_557 * S0YpPHABmm * PQ - k2_557 * S0YpPHAB * PQH
   with k1_557 = 250, k2_557 = 250
558. R558: iS0YpPHABmm + PQ <=> iS0YpPHAB + PQH
   rate = k1_558 * iS0YpPHABmm * PQ - k2_558 * iS0YpPHAB * PQH
   with k1_558 = 250, k2_558 = 250
559. R559: S1YPHABmm + PQ <=> S1YPHAB + PQH
   rate = k1_559 * S1YPHABmm * PQ - k2_559 * S1YPHAB * PQH
   with k1_559 = 250, k2_559 = 250
560. R560: S1YpPHABmm + PQ <=> S1YpPHAB + PQH
   rate = k1_560 * S1YpPHABmm * PQ - k2_560 * S1YpPHAB * PQH
   with k1_560 = 250, k2_560 = 250
561. R561: iS1YpPHABmm + PQ <=> iS1YpPHAB + PQH
   rate = k1_561 * iS1YpPHABmm * PQ - k2_561 * iS1YpPHAB * PQH
   with k1_561 = 250, k2_561 = 250
562. R562: S2YPHABmm + PQ <=> S2YPHAB + PQH
   rate = k1_562 * S2YPHABmm * PQ - k2_562 * S2YPHAB * PQH
   with k1_562 = 250, k2_562 = 250
563. R563: S2YpPHABmm + PQ <=> S2YpPHAB + PQH
   rate = k1_563 * S2YpPHABmm * PQ - k2_563 * S2YpPHAB * PQH
   with k1_563 = 250, k2_563 = 250
564. R564: iS2YpPHABmm + PQ <=> iS2YpPHAB + PQH
   rate = k1_564 * iS2YpPHABmm * PQ - k2_564 * iS2YpPHAB * PQH
   with k1_564 = 250, k2_564 = 250
565. R565: S3YPHABmm + PQ <=> S3YPHAB + PQH
   rate = k1_565 * S3YPHABmm * PQ - k2_565 * S3YPHAB * PQH
   with k1_565 = 250, k2_565 = 250
566. R566: S3YpPHABmm + PQ <=> S3YpPHAB + PQH
   rate = k1_566 * S3YpPHABmm * PQ - k2_566 * S3YpPHAB * PQH
   with k1_566 = 250, k2_566 = 250
567. R567: iS3YpPHABmm + PQ <=> iS3YpPHAB + PQH
   rate = k1_567 * iS3YpPHABmm * PQ - k2_567 * iS3YpPHAB * PQH
   with k1_567 = 250, k2_567 = 250
568. R568: S0YPeHABmm + PQ <=> S0YPeHAB + PQH
   rate = k1_568 * S0YPeHABmm * PQ - k2_568 * S0YPeHAB * PQH
   with k1_568 = 250, k2_568 = 250
569. R569: S0YpPeHABmm + PQ <=> S0YpPeHAB + PQH
   rate = k1_569 * S0YpPeHABmm * PQ - k2_569 * S0YpPeHAB * PQH
   with k1_569 = 250, k2_569 = 250
570. R570: iS0YpPeHABmm + PQ <=> iS0YpPeHAB + PQH
   rate = k1_570 * iS0YpPeHABmm * PQ - k2_570 * iS0YpPeHAB * PQH
   with k1_570 = 250, k2_570 = 250
571. R571: S1YPeHABmm + PQ <=> S1YPeHAB + PQH
   rate = k1_571 * S1YPeHABmm * PQ - k2_571 * S1YPeHAB * PQH
   with k1_571 = 250, k2_571 = 250
572. R572: S1YpPeHABmm + PQ <=> S1YpPeHAB + PQH
   rate = k1_572 * S1YpPeHABmm * PQ - k2_572 * S1YpPeHAB * PQH
   with k1_572 = 250, k2_572 = 250
573. R573: iS1YpPeHABmm + PQ <=> iS1YpPeHAB + PQH
   rate = k1_573 * iS1YpPeHABmm * PQ - k2_573 * iS1YpPeHAB * PQH
   with k1_573 = 250, k2_573 = 250
574. R574: S2YPeHABmm + PQ <=> S2YPeHAB + PQH
   rate = k1_574 * S2YPeHABmm * PQ - k2_574 * S2YPeHAB * PQH
   with k1_574 = 250, k2_574 = 250
575. R575: S2YpPeHABmm + PQ <=> S2YpPeHAB + PQH
   rate = k1_575 * S2YpPeHABmm * PQ - k2_575 * S2YpPeHAB * PQH
   with k1_575 = 250, k2_575 = 250
576. R576: iS2YpPeHABmm + PQ <=> iS2YpPeHAB + PQH
   rate = k1_576 * iS2YpPeHABmm * PQ - k2_576 * iS2YpPeHAB * PQH
   with k1_576 = 250, k2_576 = 250
577. R577: S3YPeHABmm + PQ <=> S3YPeHAB + PQH
   rate = k1_577 * S3YPeHABmm * PQ - k2_577 * S3YPeHAB * PQH
   with k1_577 = 250, k2_577 = 250
578. R578: S3YpPeHABmm + PQ <=> S3YpPeHAB + PQH
   rate = k1_578 * S3YpPeHABmm * PQ - k2_578 * S3YpPeHAB * PQH
   with k1_578 = 250, k2_578 = 250
579. R579: iS3YpPeHABmm + PQ <=> iS3YpPeHAB + PQH
   rate = k1_579 * iS3YpPeHABmm * PQ - k2_579 * iS3YpPeHAB * PQH
   with k1_579 = 250, k2_579 = 250
580. R580: S0YPpHmABmm + PQ <=> S0YPpHmAB + PQH
   rate = k1_580 * S0YPpHmABmm * PQ - k2_580 * S0YPpHmAB * PQH
   with k1_580 = 250, k2_580 = 250
581. R581: S0YpPpHmABmm + PQ <=> S0YpPpHmAB + PQH
   rate = k1_581 * S0YpPpHmABmm * PQ - k2_581 * S0YpPpHmAB * PQH
   with k1_581 = 250, k2_581 = 250
582. R582: iS0YpPpHmABmm + PQ <=> iS0YpPpHmAB + PQH
   rate = k1_582 * iS0YpPpHmABmm * PQ - k2_582 * iS0YpPpHmAB * PQH
   with k1_582 = 250, k2_582 = 250
583. R583: S1YPpHmABmm + PQ <=> S1YPpHmAB + PQH
   rate = k1_583 * S1YPpHmABmm * PQ - k2_583 * S1YPpHmAB * PQH
   with k1_583 = 250, k2_583 = 250
584. R584: S1YpPpHmABmm + PQ <=> S1YpPpHmAB + PQH
   rate = k1_584 * S1YpPpHmABmm * PQ - k2_584 * S1YpPpHmAB * PQH
   with k1_584 = 250, k2_584 = 250
585. R585: iS1YpPpHmABmm + PQ <=> iS1YpPpHmAB + PQH
   rate = k1_585 * iS1YpPpHmABmm * PQ - k2_585 * iS1YpPpHmAB * PQH
   with k1_585 = 250, k2_585 = 250
586. R586: S2YPpHmABmm + PQ <=> S2YPpHmAB + PQH
   rate = k1_586 * S2YPpHmABmm * PQ - k2_586 * S2YPpHmAB * PQH
   with k1_586 = 250, k2_586 = 250
587. R587: S2YpPpHmABmm + PQ <=> S2YpPpHmAB + PQH
   rate = k1_587 * S2YpPpHmABmm * PQ - k2_587 * S2YpPpHmAB * PQH
   with k1_587 = 250, k2_587 = 250
588. R588: iS2YpPpHmABmm + PQ <=> iS2YpPpHmAB + PQH
   rate = k1_588 * iS2YpPpHmABmm * PQ - k2_588 * iS2YpPpHmAB * PQH
   with k1_588 = 250, k2_588 = 250
589. R589: S3YPpHmABmm + PQ <=> S3YPpHmAB + PQH
   rate = k1_589 * S3YPpHmABmm * PQ - k2_589 * S3YPpHmAB * PQH
   with k1_589 = 250, k2_589 = 250
590. R590: S3YpPpHmABmm + PQ <=> S3YpPpHmAB + PQH
   rate = k1_590 * S3YpPpHmABmm * PQ - k2_590 * S3YpPpHmAB * PQH
   with k1_590 = 250, k2_590 = 250
591. R591: iS3YpPpHmABmm + PQ <=> iS3YpPpHmAB + PQH
   rate = k1_591 * iS3YpPpHmABmm * PQ - k2_591 * iS3YpPpHmAB * PQH
   with k1_591 = 250, k2_591 = 250
592. R592: S0YPpHAmBmm + PQ <=> S0YPpHAmB + PQH
   rate = k1_592 * S0YPpHAmBmm * PQ - k2_592 * S0YPpHAmB * PQH
   with k1_592 = 250, k2_592 = 250
593. R593: S0YpPpHAmBmm + PQ <=> S0YpPpHAmB + PQH
   rate = k1_593 * S0YpPpHAmBmm * PQ - k2_593 * S0YpPpHAmB * PQH
   with k1_593 = 250, k2_593 = 250
594. R594: iS0YpPpHAmBmm + PQ <=> iS0YpPpHAmB + PQH
   rate = k1_594 * iS0YpPpHAmBmm * PQ - k2_594 * iS0YpPpHAmB * PQH
   with k1_594 = 250, k2_594 = 250
595. R595: S1YPpHAmBmm + PQ <=> S1YPpHAmB + PQH
   rate = k1_595 * S1YPpHAmBmm * PQ - k2_595 * S1YPpHAmB * PQH
   with k1_595 = 250, k2_595 = 250
596. R596: S1YpPpHAmBmm + PQ <=> S1YpPpHAmB + PQH
   rate = k1_596 * S1YpPpHAmBmm * PQ - k2_596 * S1YpPpHAmB * PQH
   with k1_596 = 250, k2_596 = 250
597. R597: iS1YpPpHAmBmm + PQ <=> iS1YpPpHAmB + PQH
   rate = k1_597 * iS1YpPpHAmBmm * PQ - k2_597 * iS1YpPpHAmB * PQH
   with k1_597 = 250, k2_597 = 250
598. R598: S2YPpHAmBmm + PQ <=> S2YPpHAmB + PQH
   rate = k1_598 * S2YPpHAmBmm * PQ - k2_598 * S2YPpHAmB * PQH
   with k1_598 = 250, k2_598 = 250
599. R599: S2YpPpHAmBmm + PQ <=> S2YpPpHAmB + PQH
   rate = k1_599 * S2YpPpHAmBmm * PQ - k2_599 * S2YpPpHAmB * PQH
   with k1_599 = 250, k2_599 = 250
600. R600: iS2YpPpHAmBmm + PQ <=> iS2YpPpHAmB + PQH
   rate = k1_600 * iS2YpPpHAmBmm * PQ - k2_600 * iS2YpPpHAmB * PQH
   with k1_600 = 250, k2_600 = 250
601. R601: S3YPpHAmBmm + PQ <=> S3YPpHAmB + PQH
   rate = k1_601 * S3YPpHAmBmm * PQ - k2_601 * S3YPpHAmB * PQH
   with k1_601 = 250, k2_601 = 250
602. R602: S3YpPpHAmBmm + PQ <=> S3YpPpHAmB + PQH
   rate = k1_602 * S3YpPpHAmBmm * PQ - k2_602 * S3YpPpHAmB * PQH
   with k1_602 = 250, k2_602 = 250
603. R603: iS3YpPpHAmBmm + PQ <=> iS3YpPpHAmB + PQH
   rate = k1_603 * iS3YpPpHAmBmm * PQ - k2_603 * iS3YpPpHAmB * PQH
   with k1_603 = 250, k2_603 = 250
604. R604: S0YPHAmBmm + PQ <=> S0YPHAmB + PQH
   rate = k1_604 * S0YPHAmBmm * PQ - k2_604 * S0YPHAmB * PQH
   with k1_604 = 250, k2_604 = 250
605. R605: S0YpPHAmBmm + PQ <=> S0YpPHAmB + PQH
   rate = k1_605 * S0YpPHAmBmm * PQ - k2_605 * S0YpPHAmB * PQH
   with k1_605 = 250, k2_605 = 250
606. R606: iS0YpPHAmBmm + PQ <=> iS0YpPHAmB + PQH
   rate = k1_606 * iS0YpPHAmBmm * PQ - k2_606 * iS0YpPHAmB * PQH
   with k1_606 = 250, k2_606 = 250
607. R607: S1YPHAmBmm + PQ <=> S1YPHAmB + PQH
   rate = k1_607 * S1YPHAmBmm * PQ - k2_607 * S1YPHAmB * PQH
   with k1_607 = 250, k2_607 = 250
608. R608: S1YpPHAmBmm + PQ <=> S1YpPHAmB + PQH
   rate = k1_608 * S1YpPHAmBmm * PQ - k2_608 * S1YpPHAmB * PQH
   with k1_608 = 250, k2_608 = 250
609. R609: iS1YpPHAmBmm + PQ <=> iS1YpPHAmB + PQH
   rate = k1_609 * iS1YpPHAmBmm * PQ - k2_609 * iS1YpPHAmB * PQH
   with k1_609 = 250, k2_609 = 250
610. R610: S2YPHAmBmm + PQ <=> S2YPHAmB + PQH
   rate = k1_610 * S2YPHAmBmm * PQ - k2_610 * S2YPHAmB * PQH
   with k1_610 = 250, k2_610 = 250
611. R611: S2YpPHAmBmm + PQ <=> S2YpPHAmB + PQH
   rate = k1_611 * S2YpPHAmBmm * PQ - k2_611 * S2YpPHAmB * PQH
   with k1_611 = 250, k2_611 = 250
612. R612: iS2YpPHAmBmm + PQ <=> iS2YpPHAmB + PQH
   rate = k1_612 * iS2YpPHAmBmm * PQ - k2_612 * iS2YpPHAmB * PQH
   with k1_612 = 250, k2_612 = 250
613. R613: S3YPHAmBmm + PQ <=> S3YPHAmB + PQH
   rate = k1_613 * S3YPHAmBmm * PQ - k2_613 * S3YPHAmB * PQH
   with k1_613 = 250, k2_613 = 250
614. R614: S3YpPHAmBmm + PQ <=> S3YpPHAmB + PQH
   rate = k1_614 * S3YpPHAmBmm * PQ - k2_614 * S3YpPHAmB * PQH
   with k1_614 = 250, k2_614 = 250
615. R615: iS3YpPHAmBmm + PQ <=> iS3YpPHAmB + PQH
   rate = k1_615 * iS3YpPHAmBmm * PQ - k2_615 * iS3YpPHAmB * PQH
   with k1_615 = 250, k2_615 = 250
616. R616: S0YPHmABmm + PQ <=> S0YPHmAB + PQH
   rate = k1_616 * S0YPHmABmm * PQ - k2_616 * S0YPHmAB * PQH
   with k1_616 = 250, k2_616 = 250
617. R617: S0YpPHmABmm + PQ <=> S0YpPHmAB + PQH
   rate = k1_617 * S0YpPHmABmm * PQ - k2_617 * S0YpPHmAB * PQH
   with k1_617 = 250, k2_617 = 250
618. R618: iS0YpPHmABmm + PQ <=> iS0YpPHmAB + PQH
   rate = k1_618 * iS0YpPHmABmm * PQ - k2_618 * iS0YpPHmAB * PQH
   with k1_618 = 250, k2_618 = 250
619. R619: S1YPHmABmm + PQ <=> S1YPHmAB + PQH
   rate = k1_619 * S1YPHmABmm * PQ - k2_619 * S1YPHmAB * PQH
   with k1_619 = 250, k2_619 = 250
620. R620: S1YpPHmABmm + PQ <=> S1YpPHmAB + PQH
   rate = k1_620 * S1YpPHmABmm * PQ - k2_620 * S1YpPHmAB * PQH
   with k1_620 = 250, k2_620 = 250
621. R621: iS1YpPHmABmm + PQ <=> iS1YpPHmAB + PQH
   rate = k1_621 * iS1YpPHmABmm * PQ - k2_621 * iS1YpPHmAB * PQH
   with k1_621 = 250, k2_621 = 250
622. R622: S2YPHmABmm + PQ <=> S2YPHmAB + PQH
   rate = k1_622 * S2YPHmABmm * PQ - k2_622 * S2YPHmAB * PQH
   with k1_622 = 250, k2_622 = 250
623. R623: S2YpPHmABmm + PQ <=> S2YpPHmAB + PQH
   rate = k1_623 * S2YpPHmABmm * PQ - k2_623 * S2YpPHmAB * PQH
   with k1_623 = 250, k2_623 = 250
624. R624: iS2YpPHmABmm + PQ <=> iS2YpPHmAB + PQH
   rate = k1_624 * iS2YpPHmABmm * PQ - k2_624 * iS2YpPHmAB * PQH
   with k1_624 = 250, k2_624 = 250
625. R625: S3YPHmABmm + PQ <=> S3YPHmAB + PQH
   rate = k1_625 * S3YPHmABmm * PQ - k2_625 * S3YPHmAB * PQH
   with k1_625 = 250, k2_625 = 250
626. R626: S3YpPHmABmm + PQ <=> S3YpPHmAB + PQH
   rate = k1_626 * S3YpPHmABmm * PQ - k2_626 * S3YpPHmAB * PQH
   with k1_626 = 250, k2_626 = 250
627. R627: iS3YpPHmABmm + PQ <=> iS3YpPHmAB + PQH
   rate = k1_627 * iS3YpPHmABmm * PQ - k2_627 * iS3YpPHmAB * PQH
   with k1_627 = 250, k2_627 = 250
628. R628: S0YPeHAmBmm + PQ <=> S0YPeHAmB + PQH
   rate = k1_628 * S0YPeHAmBmm * PQ - k2_628 * S0YPeHAmB * PQH
   with k1_628 = 250, k2_628 = 250
629. R629: S0YpPeHAmBmm + PQ <=> S0YpPeHAmB + PQH
   rate = k1_629 * S0YpPeHAmBmm * PQ - k2_629 * S0YpPeHAmB * PQH
   with k1_629 = 250, k2_629 = 250
630. R630: iS0YpPeHAmBmm + PQ <=> iS0YpPeHAmB + PQH
   rate = k1_630 * iS0YpPeHAmBmm * PQ - k2_630 * iS0YpPeHAmB * PQH
   with k1_630 = 250, k2_630 = 250
631. R631: S1YPeHAmBmm + PQ <=> S1YPeHAmB + PQH
   rate = k1_631 * S1YPeHAmBmm * PQ - k2_631 * S1YPeHAmB * PQH
   with k1_631 = 250, k2_631 = 250
632. R632: S1YpPeHAmBmm + PQ <=> S1YpPeHAmB + PQH
   rate = k1_632 * S1YpPeHAmBmm * PQ - k2_632 * S1YpPeHAmB * PQH
   with k1_632 = 250, k2_632 = 250
633. R633: iS1YpPeHAmBmm + PQ <=> iS1YpPeHAmB + PQH
   rate = k1_633 * iS1YpPeHAmBmm * PQ - k2_633 * iS1YpPeHAmB * PQH
   with k1_633 = 250, k2_633 = 250
634. R634: S2YPeHAmBmm + PQ <=> S2YPeHAmB + PQH
   rate = k1_634 * S2YPeHAmBmm * PQ - k2_634 * S2YPeHAmB * PQH
   with k1_634 = 250, k2_634 = 250
635. R635: S2YpPeHAmBmm + PQ <=> S2YpPeHAmB + PQH
   rate = k1_635 * S2YpPeHAmBmm * PQ - k2_635 * S2YpPeHAmB * PQH
   with k1_635 = 250, k2_635 = 250
636. R636: iS2YpPeHAmBmm + PQ <=> iS2YpPeHAmB + PQH
   rate = k1_636 * iS2YpPeHAmBmm * PQ - k2_636 * iS2YpPeHAmB * PQH
   with k1_636 = 250, k2_636 = 250
637. R637: S3YPeHAmBmm + PQ <=> S3YPeHAmB + PQH
   rate = k1_637 * S3YPeHAmBmm * PQ - k2_637 * S3YPeHAmB * PQH
   with k1_637 = 250, k2_637 = 250
638. R638: S3YpPeHAmBmm + PQ <=> S3YpPeHAmB + PQH
   rate = k1_638 * S3YpPeHAmBmm * PQ - k2_638 * S3YpPeHAmB * PQH
   with k1_638 = 250, k2_638 = 250
639. R639: iS3YpPeHAmBmm + PQ <=> iS3YpPeHAmB + PQH
   rate = k1_639 * iS3YpPeHAmBmm * PQ - k2_639 * iS3YpPeHAmB * PQH
   with k1_639 = 250, k2_639 = 250
640. R640: S0YPpHmAmBmm + PQ <=> S0YPpHmAmB + PQH
   rate = k1_640 * S0YPpHmAmBmm * PQ - k2_640 * S0YPpHmAmB * PQH
   with k1_640 = 250, k2_640 = 250
641. R641: S0YpPpHmAmBmm + PQ <=> S0YpPpHmAmB + PQH
   rate = k1_641 * S0YpPpHmAmBmm * PQ - k2_641 * S0YpPpHmAmB * PQH
   with k1_641 = 250, k2_641 = 250
642. R642: iS0YpPpHmAmBmm + PQ <=> iS0YpPpHmAmB + PQH
   rate = k1_642 * iS0YpPpHmAmBmm * PQ - k2_642 * iS0YpPpHmAmB * PQH
   with k1_642 = 250, k2_642 = 250
643. R643: S1YPpHmAmBmm + PQ <=> S1YPpHmAmB + PQH
   rate = k1_643 * S1YPpHmAmBmm * PQ - k2_643 * S1YPpHmAmB * PQH
   with k1_643 = 250, k2_643 = 250
644. R644: S1YpPpHmAmBmm + PQ <=> S1YpPpHmAmB + PQH
   rate = k1_644 * S1YpPpHmAmBmm * PQ - k2_644 * S1YpPpHmAmB * PQH
   with k1_644 = 250, k2_644 = 250
645. R645: iS1YpPpHmAmBmm + PQ <=> iS1YpPpHmAmB + PQH
   rate = k1_645 * iS1YpPpHmAmBmm * PQ - k2_645 * iS1YpPpHmAmB * PQH
   with k1_645 = 250, k2_645 = 250
646. R646: S2YPpHmAmBmm + PQ <=> S2YPpHmAmB + PQH
   rate = k1_646 * S2YPpHmAmBmm * PQ - k2_646 * S2YPpHmAmB * PQH
   with k1_646 = 250, k2_646 = 250
647. R647: S2YpPpHmAmBmm + PQ <=> S2YpPpHmAmB + PQH
   rate = k1_647 * S2YpPpHmAmBmm * PQ - k2_647 * S2YpPpHmAmB * PQH
   with k1_647 = 250, k2_647 = 250
648. R648: iS2YpPpHmAmBmm + PQ <=> iS2YpPpHmAmB + PQH
   rate = k1_648 * iS2YpPpHmAmBmm * PQ - k2_648 * iS2YpPpHmAmB * PQH
   with k1_648 = 250, k2_648 = 250
649. R649: S3YPpHmAmBmm + PQ <=> S3YPpHmAmB + PQH
   rate = k1_649 * S3YPpHmAmBmm * PQ - k2_649 * S3YPpHmAmB * PQH
   with k1_649 = 250, k2_649 = 250
650. R650: S3YpPpHmAmBmm + PQ <=> S3YpPpHmAmB + PQH
   rate = k1_650 * S3YpPpHmAmBmm * PQ - k2_650 * S3YpPpHmAmB * PQH
   with k1_650 = 250, k2_650 = 250
651. R651: iS3YpPpHmAmBmm + PQ <=> iS3YpPpHmAmB + PQH
   rate = k1_651 * iS3YpPpHmAmBmm * PQ - k2_651 * iS3YpPpHmAmB * PQH
   with k1_651 = 250, k2_651 = 250
652. R652: S0YPHmAmBmm + PQ <=> S0YPHmAmB + PQH
   rate = k1_652 * S0YPHmAmBmm * PQ - k2_652 * S0YPHmAmB * PQH
   with k1_652 = 250, k2_652 = 250
653. R653: S0YpPHmAmBmm + PQ <=> S0YpPHmAmB + PQH
   rate = k1_653 * S0YpPHmAmBmm * PQ - k2_653 * S0YpPHmAmB * PQH
   with k1_653 = 250, k2_653 = 250
654. R654: iS0YpPHmAmBmm + PQ <=> iS0YpPHmAmB + PQH
   rate = k1_654 * iS0YpPHmAmBmm * PQ - k2_654 * iS0YpPHmAmB * PQH
   with k1_654 = 250, k2_654 = 250
655. R655: S1YPHmAmBmm + PQ <=> S1YPHmAmB + PQH
   rate = k1_655 * S1YPHmAmBmm * PQ - k2_655 * S1YPHmAmB * PQH
   with k1_655 = 250, k2_655 = 250
656. R656: S1YpPHmAmBmm + PQ <=> S1YpPHmAmB + PQH
   rate = k1_656 * S1YpPHmAmBmm * PQ - k2_656 * S1YpPHmAmB * PQH
   with k1_656 = 250, k2_656 = 250
657. R657: iS1YpPHmAmBmm + PQ <=> iS1YpPHmAmB + PQH
   rate = k1_657 * iS1YpPHmAmBmm * PQ - k2_657 * iS1YpPHmAmB * PQH
   with k1_657 = 250, k2_657 = 250
658. R658: S2YPHmAmBmm + PQ <=> S2YPHmAmB + PQH
   rate = k1_658 * S2YPHmAmBmm * PQ - k2_658 * S2YPHmAmB * PQH
   with k1_658 = 250, k2_658 = 250
659. R659: S2YpPHmAmBmm + PQ <=> S2YpPHmAmB + PQH
   rate = k1_659 * S2YpPHmAmBmm * PQ - k2_659 * S2YpPHmAmB * PQH
   with k1_659 = 250, k2_659 = 250
660. R660: iS2YpPHmAmBmm + PQ <=> iS2YpPHmAmB + PQH
   rate = k1_660 * iS2YpPHmAmBmm * PQ - k2_660 * iS2YpPHmAmB * PQH
   with k1_660 = 250, k2_660 = 250
661. R661: S3YPHmAmBmm + PQ <=> S3YPHmAmB + PQH
   rate = k1_661 * S3YPHmAmBmm * PQ - k2_661 * S3YPHmAmB * PQH
   with k1_661 = 250, k2_661 = 250
662. R662: S3YpPHmAmBmm + PQ <=> S3YpPHmAmB + PQH
   rate = k1_662 * S3YpPHmAmBmm * PQ - k2_662 * S3YpPHmAmB * PQH
   with k1_662 = 250, k2_662 = 250
663. R663: iS3YpPHmAmBmm + PQ <=> iS3YpPHmAmB + PQH
   rate = k1_663 * iS3YpPHmAmBmm * PQ - k2_663 * iS3YpPHmAmB * PQH
   with k1_663 = 250, k2_663 = 250
664. R664: S0YPeHmAmBmm + PQ <=> S0YPeHmAmB + PQH
   rate = k1_664 * S0YPeHmAmBmm * PQ - k2_664 * S0YPeHmAmB * PQH
   with k1_664 = 250, k2_664 = 250
665. R665: S0YpPeHmAmBmm + PQ <=> S0YpPeHmAmB + PQH
   rate = k1_665 * S0YpPeHmAmBmm * PQ - k2_665 * S0YpPeHmAmB * PQH
   with k1_665 = 250, k2_665 = 250
666. R666: iS0YpPeHmAmBmm + PQ <=> iS0YpPeHmAmB + PQH
   rate = k1_666 * iS0YpPeHmAmBmm * PQ - k2_666 * iS0YpPeHmAmB * PQH
   with k1_666 = 250, k2_666 = 250
667. R667: S1YPeHmAmBmm + PQ <=> S1YPeHmAmB + PQH
   rate = k1_667 * S1YPeHmAmBmm * PQ - k2_667 * S1YPeHmAmB * PQH
   with k1_667 = 250, k2_667 = 250
668. R668: S1YpPeHmAmBmm + PQ <=> S1YpPeHmAmB + PQH
   rate = k1_668 * S1YpPeHmAmBmm * PQ - k2_668 * S1YpPeHmAmB * PQH
   with k1_668 = 250, k2_668 = 250

This is Jablonsky2008_kinetic_model_of_monomeric_PSII (BioModels MODEL3631586579).

Publication: PMID 18845578

This is a kinetic model of the monomeric photosystem II (PSII).
The model is partially based on the earlier model used for simulation of the flash-induced period-four damped oscillation of oxygen evolution and chlorophyll fluorescence (Jablonsky J and Lazar D (2008) Biophys J, 94: 2725-2736 pubmedID: 18178650 ). For short description of reactions and initial concentrations, see the notes in the model file. For explanation of the value of the rate constants, see: Lazar D (2003) J. theor. Biol. 220:469-503 pubmedID: 12623282 ; Jablonsky J and Lazar D, 2008 Biophys J, 94: 2725-2736 pubmedID: 18178650 and Jablonsky, Susila and Lazar, 2008, DOI: 10.1093/bioinformatics/btn530 pubmedID: 18845578 ).
The oxygen signal in the model is defined as a maximum of the sum of concentrations of the model forms in the iS3Yp-state (handled in MATLAB). This version of model cannot be used for simulation of the chlorophyll fluorescence because for simplicity the reactions behind the loss of excited state are not considered.
The meaning of the particular letters in the model is as follows: P – P680 (special chlorophyll pair), H – pheophytin, A – QA (the first quinone electron acceptor), B – QB (the second quinone electron acceptor), PQ – oxidized plastoquinone molecules in the PQ pool, PQH – reduced and protonated PQ molecules in the PQ pool, Y/Yp – reduced/oxidized state of tyrosine 161-D1, YD/YDox – reduced/oxidized state of tyrosine 160-D2, Sn (n = 0, 1, 2, 3) – the S-states of oxygen evolving complex (OEC), iSn (n = 0, 1, 2, 3) – the intermediate S-states of OEC.
All reactions describing electron transport through PSII entered into the model are assumed to be first order reactions with respect to one reactant and are defined as mass action reactions. This approach enables to consider D1-Y161 (YZ) and oxygen evolving complex (OEC) as the integral parts of the PSII, in contrary of the multi-units PSII model (Jablonsky and Lazar, 2008, Biophys J, 94: 2725-2736 pubmedID: 18178650 ) or model of dimeric PSII (Jablonsky, Susila and Lazar, 2008, DOI: 10.1093/bioinformatics/btn530).
initial conditions:
S1=100%,
YDox=89%
PHABm = 0.25
PHAB = 0.75
list of reactions:
R1-R144 ... excitation
R145- R180... charge separation_open
R181- R216... charge separation_closed
R217-R324 ... charge stabilisation
R325-R360 ... recombination PpHm (P680+pheophytin-)
R361-R396... recombination PpAm (P680+QA-)
R397-R399 ... recombination S2Am (S2-state of OEC and QA-)
R400-R471 ... electron transfer from QA to QB
R472-R543 ... electron transfer from QA to QB-
R544-R687 ... exchange of double reduced QB by free plastoquinone molecule from the PQ pool
R688 ... Ox/red PQ and PQH
R689-R700 ... reduction of Pp by Yz in S0
R701-R712 ... reduction of Pp by Yz in S1
R713-R724 ... reduction of Pp by Yz in S2
R725-R736 ... reduction of Pp by Yz in S3
R737-R784 ... formation of the intermediated S-states iS0,1,2, 3
R785-R832 ... electron donation from OEC to YZox during the S0->S1, S1->S2, S2->S3, S3->S0 transitions (Kok cycle)
R833-R850 ... YD oxidation by S3/S2 state of OEC; YDox reduction by S0 state of OEC (part 4 of 5)